L-homocysteine biosynthesis in Brucella melitensis biotype 2 (strain ATCC 23457)

Class: Amino-acid biosynthesis

Sub-pathway: L-homocysteine from S-adenosyl-L-homocysteine
Step 1 of 1: Adenosylhomocysteinase, gene ahcY (BMEA_A2159), UniProt C0RFY3, EC 3.13.2.1
  S-adenosyl-L-homocysteine + H2O = L-homocysteine + adenosine [RHEA:21708]
  Cofactors: NAD(+)
  Location: Cytoplasm
  Evidence for the pathway: by sequence model
